pregnenolone sulfate(out) + 2 Na(+)(out) = pregnenolone sulfate(in) + 2 Na(+)(in)
Rhea reaction RHEA:71095

Participants:
- pregnenolone sulfate [pregnenolone sulfate(1−)] (outside): CHEBI:133000; formula C21H31O5S, charge -1; SMILES CC(=O)[C@H]1CC[C@H]2[C@@H]3CC=C4C[C@@H](OS(=O)(=O)[O-])CC[C@]4(C)[C@H]3CC[C@]12C
- 2 x Na(+) [sodium(1+)] (outside): CHEBI:29101; formula Na, charge 1; SMILES [Na+]
- pregnenolone sulfate [pregnenolone sulfate(1−)] (inside): CHEBI:133000; formula C21H31O5S, charge -1; SMILES CC(=O)[C@H]1CC[C@H]2[C@@H]3CC=C4C[C@@H](OS(=O)(=O)[O-])CC[C@]4(C)[C@H]3CC[C@]12C
- 2 x Na(+) [sodium(1+)] (inside): CHEBI:29101; formula Na, charge 1; SMILES [Na+]
Reaction SMILES (left to right): [H][C@@]12C/C=C3/C[C@@H](OS(=O)(=O)[O-])CC[C@]3(C)[C@@]1([H])CC[C@]1(C)[C@@H](C(C)=O)CC[C@@]21[H].[Na+].[Na+]>>[H][C@@]12C/C=C3/C[C@@H](OS(=O)(=O)[O-])CC[C@]3(C)[C@@]1([H])CC[C@]1(C)[C@@H](C(C)=O)CC[C@@]21[H].[Na+].[Na+]
Status: approved, transport across a membrane, chemically balanced.

Enzymes curated in Swiss-Prot (4 proteins, 4 organisms):
- Homo sapiens (Human): SLC10A6, Sodium-dependent organic anion transporter (Q3KNW5; experimental; PMID:17491011, PMID:28951227)
- Mus musculus (Mouse): Slc10a6, Sodium-dependent organic anion transporter (Q9CXB2; experimental; PMID:23562556)
- Bos taurus (Bovine): SLC10A6, Sodium-dependent organic anion transporter (A6QP84; by similarity)
- Rattus norvegicus (Rat): Slc10a6, Sodium-dependent organic anion transporter (Q70EX6; by similarity)

Literature: PMID:17491011
